Reaction: reduced [NADPH--hemoprotein reductase] + O2 + zeinoxanthin = oxidized [NADPH--hemoprotein reductase] + lutein + H2O
Not balanced or not checked.
Compounds:
- reduced [NADPH--hemoprotein reductase] (MNXM1090405; rheaG:11964)
- O2 (MNXM735438; chebi:15379), O2, charge 0, SMILES O=O
- zeinoxanthin (MNXM739741; chebi:65244), C40H56O, charge 0, SMILES CC1=CCCC(C)(C)[C@H]1/C=C/C(C)=C/C=C/C(C)=C/C=C/C=C(C)/C=C/C=C(C)/C=C/C1=C(C)C[C@@H](O)CC1(C)C
- oxidized [NADPH--hemoprotein reductase] (MNXM1090406; rheaG:11965)
- lutein (MNXM1371524; chebi:28838), C40H56O2, charge 0, SMILES CC1=C[C@H](O)CC(C)(C)[C@H]1/C=C/C(C)=C/C=C/C(C)=C/C=C/C=C(C)/C=C/C=C(C)/C=C/C1=C(C)C[C@@H](O)CC1(C)C
- H2O (WATER; mnx:WATER), H2O, charge 0, SMILES [H]O[H]

The same reaction in each source database:
- Rhea: zeinoxanthin + reduced [NADPH--hemoprotein reductase] + O2 = lutein + oxidized [NADPH--hemoprotein reductase] + H2O + H(+)

Names: carotene epsilon-hydroxylase
EC numbers: 1.14.14.158 (carotene epsilon-hydroxylase)
Source identifiers: Rhea 57352
MetaNetX MNXR170909
